Cldn15 (MGI:MGI:1913103)
Organism: Mus musculus
Type: Gene Ontology causal activity model

Other statements:
- Cldn15 (located in lateral plasma membrane (part of duodenum; part of epithelial cell)) [direct assay: PMID 16651389]
- Cldn15 (located in lateral plasma membrane (part of epithelial cell; part of colon)) [direct assay: PMID 16651389]
- Cldn15 (located in lateral plasma membrane (part of epithelial cell; part of ileum)) [direct assay: PMID 16651389]
- Cldn15 (located in lateral plasma membrane (part of epithelial cell; part of jejunum)) [direct assay: PMID 16651389]